trichostatin A (part 10 of 20)
Homo sapiens, Comparative Toxicogenomics Database, MeSH C012589

- [NOG protein co-treated with trichostatin A co-treated with dorsomorphin co-treated with 4-(5-benzo(1,3)dioxol-5-yl-4-pyridin-2-yl-1H-imidazol-2-yl)benzamide] results in decreased expression of IGFBP5 mRNA (PMID 27188386)
- [NOG protein co-treated with trichostatin A co-treated with dorsomorphin co-treated with 4-(5-benzo(1,3)dioxol-5-yl-4-pyridin-2-yl-1H-imidazol-2-yl)benzamide] results in increased expression of IGFBP7 mRNA (PMID 27188386)
- trichostatin A promotes the reaction [Decitabine results in increased expression of IKZF3 mRNA] (PMID 18206652)
- trichostatin A inhibits the reaction [Lipopolysaccharides results in increased expression of IL12A mRNA] (PMID 12470611)
- trichostatin A inhibits the reaction [Lipopolysaccharides results in increased expression of IL12B mRNA] (PMID 12470611)
- [NOG protein co-treated with trichostatin A co-treated with dorsomorphin co-treated with 4-(5-benzo(1,3)dioxol-5-yl-4-pyridin-2-yl-1H-imidazol-2-yl)benzamide] results in increased expression of IL13RA1 mRNA (PMID 27188386)
- [NOG protein co-treated with trichostatin A co-treated with dorsomorphin co-treated with 4-(5-benzo(1,3)dioxol-5-yl-4-pyridin-2-yl-1H-imidazol-2-yl)benzamide] results in decreased expression of IL17RD mRNA (PMID 27188386)
- trichostatin A inhibits the reaction [IL1B protein results in increased expression of VCAM1 protein] (PMID 19281832)
- trichostatin A promotes the reaction [IL1B protein results in increased expression of TGFB1 mRNA] (PMID 16365456)
- [NOG protein co-treated with trichostatin A co-treated with dorsomorphin co-treated with 4-(5-benzo(1,3)dioxol-5-yl-4-pyridin-2-yl-1H-imidazol-2-yl)benzamide] results in decreased expression of IL1RAPL1 mRNA (PMID 27188386)
- [NOG protein co-treated with trichostatin A co-treated with dorsomorphin co-treated with 4-(5-benzo(1,3)dioxol-5-yl-4-pyridin-2-yl-1H-imidazol-2-yl)benzamide] results in increased expression of IL27RA mRNA (PMID 27188386)
- trichostatin A inhibits the reaction [Nickel affects the expression of IL2RA mRNA] (PMID 14575637)
- trichostatin A inhibits the reaction [Nickel affects the expression of IL36RN mRNA] (PMID 14575637)
- [NOG protein co-treated with trichostatin A co-treated with dorsomorphin co-treated with 4-(5-benzo(1,3)dioxol-5-yl-4-pyridin-2-yl-1H-imidazol-2-yl)benzamide] results in decreased expression of ILDR2 mRNA (PMID 27188386)
- [NOG protein co-treated with trichostatin A co-treated with dorsomorphin co-treated with 4-(5-benzo(1,3)dioxol-5-yl-4-pyridin-2-yl-1H-imidazol-2-yl)benzamide] results in decreased expression of ILF3 mRNA (PMID 27188386)
- [NOG protein co-treated with trichostatin A co-treated with dorsomorphin co-treated with 4-(5-benzo(1,3)dioxol-5-yl-4-pyridin-2-yl-1H-imidazol-2-yl)benzamide] results in decreased expression of IMMP1L mRNA (PMID 27188386)
- [NOG protein co-treated with trichostatin A co-treated with dorsomorphin co-treated with 4-(5-benzo(1,3)dioxol-5-yl-4-pyridin-2-yl-1H-imidazol-2-yl)benzamide] results in decreased expression of INAVA mRNA (PMID 27188386)
- [NOG protein co-treated with trichostatin A co-treated with dorsomorphin co-treated with 4-(5-benzo(1,3)dioxol-5-yl-4-pyridin-2-yl-1H-imidazol-2-yl)benzamide] results in decreased expression of ING4 mRNA (PMID 27188386)
- trichostatin A inhibits the reaction [Nickel affects the expression of INHBB mRNA] (PMID 14575637)
- [NOG protein co-treated with trichostatin A co-treated with dorsomorphin co-treated with 4-(5-benzo(1,3)dioxol-5-yl-4-pyridin-2-yl-1H-imidazol-2-yl)benzamide] results in increased expression of INPP4B mRNA (PMID 27188386)
- [NOG protein co-treated with trichostatin A co-treated with dorsomorphin co-treated with 4-(5-benzo(1,3)dioxol-5-yl-4-pyridin-2-yl-1H-imidazol-2-yl)benzamide] results in increased expression of INSC mRNA (PMID 27188386)
- [NOG protein co-treated with trichostatin A co-treated with dorsomorphin co-treated with 4-(5-benzo(1,3)dioxol-5-yl-4-pyridin-2-yl-1H-imidazol-2-yl)benzamide] results in decreased expression of INTS6 mRNA (PMID 27188386)
- [NOG protein co-treated with trichostatin A co-treated with dorsomorphin co-treated with 4-(5-benzo(1,3)dioxol-5-yl-4-pyridin-2-yl-1H-imidazol-2-yl)benzamide] results in decreased expression of IPO5 mRNA (PMID 27188386)
- [NOG protein co-treated with trichostatin A co-treated with dorsomorphin co-treated with 4-(5-benzo(1,3)dioxol-5-yl-4-pyridin-2-yl-1H-imidazol-2-yl)benzamide] results in decreased expression of IPO9 mRNA (PMID 27188386)
- [NOG protein co-treated with trichostatin A co-treated with dorsomorphin co-treated with 4-(5-benzo(1,3)dioxol-5-yl-4-pyridin-2-yl-1H-imidazol-2-yl)benzamide] results in decreased expression of IPP mRNA (PMID 27188386)
- [NOG protein co-treated with trichostatin A co-treated with dorsomorphin co-treated with 4-(5-benzo(1,3)dioxol-5-yl-4-pyridin-2-yl-1H-imidazol-2-yl)benzamide] results in decreased expression of IPW mRNA (PMID 27188386)
- [NOG protein co-treated with trichostatin A co-treated with dorsomorphin co-treated with 4-(5-benzo(1,3)dioxol-5-yl-4-pyridin-2-yl-1H-imidazol-2-yl)benzamide] results in increased expression of IQGAP1 mRNA (PMID 27188386)
- [NOG protein co-treated with trichostatin A co-treated with dorsomorphin co-treated with 4-(5-benzo(1,3)dioxol-5-yl-4-pyridin-2-yl-1H-imidazol-2-yl)benzamide] results in decreased expression of IRAK1BP1 mRNA (PMID 27188386)
- [NOG protein co-treated with trichostatin A co-treated with dorsomorphin co-treated with 4-(5-benzo(1,3)dioxol-5-yl-4-pyridin-2-yl-1H-imidazol-2-yl)benzamide] results in increased expression of IRF2BP2 mRNA (PMID 27188386)
- [NOG protein co-treated with trichostatin A co-treated with dorsomorphin co-treated with 4-(5-benzo(1,3)dioxol-5-yl-4-pyridin-2-yl-1H-imidazol-2-yl)benzamide] results in increased expression of IRF6 mRNA (PMID 27188386)
- trichostatin A affects the reaction [[Decitabine affects the methylation of IRF8 promoter] which affects the expression of IRF8 protein] (PMID 18922617, 18922617)
- [NOG protein co-treated with trichostatin A co-treated with dorsomorphin co-treated with 4-(5-benzo(1,3)dioxol-5-yl-4-pyridin-2-yl-1H-imidazol-2-yl)benzamide] results in increased expression of IRS1 mRNA (PMID 27188386)
- [NOG protein co-treated with trichostatin A co-treated with dorsomorphin co-treated with 4-(5-benzo(1,3)dioxol-5-yl-4-pyridin-2-yl-1H-imidazol-2-yl)benzamide] results in increased expression of IRS2 mRNA (PMID 27188386)
- [NOG protein co-treated with trichostatin A co-treated with dorsomorphin co-treated with 4-(5-benzo(1,3)dioxol-5-yl-4-pyridin-2-yl-1H-imidazol-2-yl)benzamide] results in increased expression of IRX1 mRNA (PMID 27188386)
- [NOG protein co-treated with trichostatin A co-treated with dorsomorphin co-treated with 4-(5-benzo(1,3)dioxol-5-yl-4-pyridin-2-yl-1H-imidazol-2-yl)benzamide] results in increased expression of IRX2 mRNA (PMID 27188386)
- [NOG protein co-treated with trichostatin A co-treated with dorsomorphin co-treated with 4-(5-benzo(1,3)dioxol-5-yl-4-pyridin-2-yl-1H-imidazol-2-yl)benzamide] results in increased expression of IRX3 mRNA (PMID 27188386)
- [NOG protein co-treated with trichostatin A co-treated with dorsomorphin co-treated with 4-(5-benzo(1,3)dioxol-5-yl-4-pyridin-2-yl-1H-imidazol-2-yl)benzamide] results in increased expression of IRX5 mRNA (PMID 27188386)
- [NOG protein co-treated with trichostatin A co-treated with dorsomorphin co-treated with 4-(5-benzo(1,3)dioxol-5-yl-4-pyridin-2-yl-1H-imidazol-2-yl)benzamide] results in decreased expression of IST1 mRNA (PMID 27188386)
- [NOG protein co-treated with trichostatin A co-treated with dorsomorphin co-treated with 4-(5-benzo(1,3)dioxol-5-yl-4-pyridin-2-yl-1H-imidazol-2-yl)benzamide] results in increased expression of ITGA4 mRNA (PMID 27188386)
- [NOG protein co-treated with trichostatin A co-treated with dorsomorphin co-treated with 4-(5-benzo(1,3)dioxol-5-yl-4-pyridin-2-yl-1H-imidazol-2-yl)benzamide] results in decreased expression of ITGA6 mRNA (PMID 27188386)
- [NOG protein co-treated with trichostatin A co-treated with dorsomorphin co-treated with 4-(5-benzo(1,3)dioxol-5-yl-4-pyridin-2-yl-1H-imidazol-2-yl)benzamide] results in increased expression of ITGA8 mRNA (PMID 27188386)
- [NOG protein co-treated with trichostatin A co-treated with dorsomorphin co-treated with 4-(5-benzo(1,3)dioxol-5-yl-4-pyridin-2-yl-1H-imidazol-2-yl)benzamide] results in increased expression of ITGA9 mRNA (PMID 27188386)
- trichostatin A inhibits the reaction [Nickel affects the expression of ITGAL mRNA] (PMID 14575637)
- Decitabine promotes the reaction [trichostatin A results in increased expression of ITGAM mRNA] (PMID 18718068)
- [NOG protein co-treated with trichostatin A co-treated with dorsomorphin co-treated with 4-(5-benzo(1,3)dioxol-5-yl-4-pyridin-2-yl-1H-imidazol-2-yl)benzamide] results in decreased expression of ITGB5 mRNA (PMID 27188386)
- [NOG protein co-treated with trichostatin A co-treated with dorsomorphin co-treated with 4-(5-benzo(1,3)dioxol-5-yl-4-pyridin-2-yl-1H-imidazol-2-yl)benzamide] results in increased expression of ITPKB mRNA (PMID 27188386)
- [NOG protein co-treated with trichostatin A co-treated with dorsomorphin co-treated with 4-(5-benzo(1,3)dioxol-5-yl-4-pyridin-2-yl-1H-imidazol-2-yl)benzamide] results in increased expression of ITPR1 mRNA (PMID 27188386)
- [NOG protein co-treated with trichostatin A co-treated with dorsomorphin co-treated with 4-(5-benzo(1,3)dioxol-5-yl-4-pyridin-2-yl-1H-imidazol-2-yl)benzamide] results in increased expression of ITPR2 mRNA (PMID 27188386)
- [NOG protein co-treated with trichostatin A co-treated with dorsomorphin co-treated with 4-(5-benzo(1,3)dioxol-5-yl-4-pyridin-2-yl-1H-imidazol-2-yl)benzamide] results in increased expression of ITPRID2 mRNA (PMID 27188386)
- [NOG protein co-treated with trichostatin A co-treated with dorsomorphin co-treated with 4-(5-benzo(1,3)dioxol-5-yl-4-pyridin-2-yl-1H-imidazol-2-yl)benzamide] results in increased expression of ITPRIPL2 mRNA (PMID 27188386)
- [NOG protein co-treated with trichostatin A co-treated with dorsomorphin co-treated with 4-(5-benzo(1,3)dioxol-5-yl-4-pyridin-2-yl-1H-imidazol-2-yl)benzamide] results in increased expression of IVNS1ABP mRNA (PMID 27188386)
- [NOG protein co-treated with trichostatin A co-treated with dorsomorphin co-treated with 4-(5-benzo(1,3)dioxol-5-yl-4-pyridin-2-yl-1H-imidazol-2-yl)benzamide] results in decreased expression of JADE1 mRNA (PMID 27188386)
- [NOG protein co-treated with trichostatin A co-treated with dorsomorphin co-treated with 4-(5-benzo(1,3)dioxol-5-yl-4-pyridin-2-yl-1H-imidazol-2-yl)benzamide] results in decreased expression of JAG1 mRNA (PMID 27188386)
- trichostatin A inhibits the reaction [Nickel affects the expression of JAG2 mRNA] (PMID 14575637)
- trichostatin A inhibits the reaction [Nickel affects the expression of JAK2 mRNA] (PMID 14575637)
- [NOG protein co-treated with trichostatin A co-treated with dorsomorphin co-treated with 4-(5-benzo(1,3)dioxol-5-yl-4-pyridin-2-yl-1H-imidazol-2-yl)benzamide] results in increased expression of JCAD mRNA (PMID 27188386)
- [NOG protein co-treated with trichostatin A co-treated with dorsomorphin co-treated with 4-(5-benzo(1,3)dioxol-5-yl-4-pyridin-2-yl-1H-imidazol-2-yl)benzamide] results in decreased expression of JKAMP mRNA (PMID 27188386)
- [NOG protein co-treated with trichostatin A co-treated with dorsomorphin co-treated with 4-(5-benzo(1,3)dioxol-5-yl-4-pyridin-2-yl-1H-imidazol-2-yl)benzamide] results in decreased expression of JPT2 mRNA (PMID 27188386)
- trichostatin A inhibits the reaction [Lipopolysaccharides results in increased phosphorylation of JUN protein] (PMID 21911040)
- [NOG protein co-treated with trichostatin A co-treated with dorsomorphin co-treated with 4-(5-benzo(1,3)dioxol-5-yl-4-pyridin-2-yl-1H-imidazol-2-yl)benzamide] results in increased expression of KANK4 mRNA (PMID 27188386)
- [NOG protein co-treated with trichostatin A co-treated with dorsomorphin co-treated with 4-(5-benzo(1,3)dioxol-5-yl-4-pyridin-2-yl-1H-imidazol-2-yl)benzamide] results in decreased expression of KAT2B mRNA (PMID 27188386)
- trichostatin A promotes the reaction [KAT2B protein binds to TGFBR2 promoter] (PMID 15647279)
- [NOG protein co-treated with trichostatin A co-treated with dorsomorphin co-treated with 4-(5-benzo(1,3)dioxol-5-yl-4-pyridin-2-yl-1H-imidazol-2-yl)benzamide] results in decreased expression of KAT6B mRNA (PMID 27188386)
- [NOG protein co-treated with trichostatin A co-treated with dorsomorphin co-treated with 4-(5-benzo(1,3)dioxol-5-yl-4-pyridin-2-yl-1H-imidazol-2-yl)benzamide] results in decreased expression of KAT7 mRNA (PMID 27188386)
- [NOG protein co-treated with trichostatin A co-treated with dorsomorphin co-treated with 4-(5-benzo(1,3)dioxol-5-yl-4-pyridin-2-yl-1H-imidazol-2-yl)benzamide] results in decreased expression of KBTBD11 mRNA (PMID 27188386)
- [NOG protein co-treated with trichostatin A co-treated with dorsomorphin co-treated with 4-(5-benzo(1,3)dioxol-5-yl-4-pyridin-2-yl-1H-imidazol-2-yl)benzamide] results in decreased expression of KBTBD2 mRNA (PMID 27188386)
- [NOG protein co-treated with trichostatin A co-treated with dorsomorphin co-treated with 4-(5-benzo(1,3)dioxol-5-yl-4-pyridin-2-yl-1H-imidazol-2-yl)benzamide] results in decreased expression of KCMF1 mRNA (PMID 27188386)
- [NOG protein co-treated with trichostatin A co-treated with dorsomorphin co-treated with 4-(5-benzo(1,3)dioxol-5-yl-4-pyridin-2-yl-1H-imidazol-2-yl)benzamide] results in increased expression of KCNA2 mRNA (PMID 27188386)
- [NOG protein co-treated with trichostatin A co-treated with dorsomorphin co-treated with 4-(5-benzo(1,3)dioxol-5-yl-4-pyridin-2-yl-1H-imidazol-2-yl)benzamide] results in decreased expression of KCND2 mRNA (PMID 27188386)
- [NOG protein co-treated with trichostatin A co-treated with dorsomorphin co-treated with 4-(5-benzo(1,3)dioxol-5-yl-4-pyridin-2-yl-1H-imidazol-2-yl)benzamide] results in increased expression of KCNG1 mRNA (PMID 27188386)
- [NOG protein co-treated with trichostatin A co-treated with dorsomorphin co-treated with 4-(5-benzo(1,3)dioxol-5-yl-4-pyridin-2-yl-1H-imidazol-2-yl)benzamide] results in decreased expression of KCNG3 mRNA (PMID 27188386)
- [NOG protein co-treated with trichostatin A co-treated with dorsomorphin co-treated with 4-(5-benzo(1,3)dioxol-5-yl-4-pyridin-2-yl-1H-imidazol-2-yl)benzamide] results in decreased expression of KCNJ13 mRNA (PMID 27188386)
- [NOG protein co-treated with trichostatin A co-treated with dorsomorphin co-treated with 4-(5-benzo(1,3)dioxol-5-yl-4-pyridin-2-yl-1H-imidazol-2-yl)benzamide] results in increased expression of KCNK1 mRNA (PMID 27188386)
- [NOG protein co-treated with trichostatin A co-treated with dorsomorphin co-treated with 4-(5-benzo(1,3)dioxol-5-yl-4-pyridin-2-yl-1H-imidazol-2-yl)benzamide] results in decreased expression of KCNK10 mRNA (PMID 27188386)
- [NOG protein co-treated with trichostatin A co-treated with dorsomorphin co-treated with 4-(5-benzo(1,3)dioxol-5-yl-4-pyridin-2-yl-1H-imidazol-2-yl)benzamide] results in increased expression of KCNK5 mRNA (PMID 27188386)
- trichostatin A inhibits the reaction [Nickel affects the expression of KCNMA1 mRNA] (PMID 14575637)
- [NOG protein co-treated with trichostatin A co-treated with dorsomorphin co-treated with 4-(5-benzo(1,3)dioxol-5-yl-4-pyridin-2-yl-1H-imidazol-2-yl)benzamide] results in decreased expression of KCNS3 mRNA (PMID 27188386)
- [NOG protein co-treated with trichostatin A co-treated with dorsomorphin co-treated with 4-(5-benzo(1,3)dioxol-5-yl-4-pyridin-2-yl-1H-imidazol-2-yl)benzamide] results in increased expression of KCNV1 mRNA (PMID 27188386)
- [NOG protein co-treated with trichostatin A co-treated with dorsomorphin co-treated with 4-(5-benzo(1,3)dioxol-5-yl-4-pyridin-2-yl-1H-imidazol-2-yl)benzamide] results in increased expression of KCTD1 mRNA (PMID 27188386)
- [NOG protein co-treated with trichostatin A co-treated with dorsomorphin co-treated with 4-(5-benzo(1,3)dioxol-5-yl-4-pyridin-2-yl-1H-imidazol-2-yl)benzamide] results in increased expression of KCTD12 mRNA (PMID 27188386)
- [NOG protein co-treated with trichostatin A co-treated with dorsomorphin co-treated with 4-(5-benzo(1,3)dioxol-5-yl-4-pyridin-2-yl-1H-imidazol-2-yl)benzamide] results in increased expression of KDELR2 mRNA (PMID 27188386)
- [NOG protein co-treated with trichostatin A co-treated with dorsomorphin co-treated with 4-(5-benzo(1,3)dioxol-5-yl-4-pyridin-2-yl-1H-imidazol-2-yl)benzamide] results in decreased expression of KIAA1671 mRNA (PMID 27188386)
- [NOG protein co-treated with trichostatin A co-treated with dorsomorphin co-treated with 4-(5-benzo(1,3)dioxol-5-yl-4-pyridin-2-yl-1H-imidazol-2-yl)benzamide] results in increased expression of KIAA1755 mRNA (PMID 27188386)
- [NOG protein co-treated with trichostatin A co-treated with dorsomorphin co-treated with 4-(5-benzo(1,3)dioxol-5-yl-4-pyridin-2-yl-1H-imidazol-2-yl)benzamide] results in decreased expression of KIAA1958 mRNA (PMID 27188386)
- [NOG protein co-treated with trichostatin A co-treated with dorsomorphin co-treated with 4-(5-benzo(1,3)dioxol-5-yl-4-pyridin-2-yl-1H-imidazol-2-yl)benzamide] results in decreased expression of KIF13A mRNA (PMID 27188386)
- [NOG protein co-treated with trichostatin A co-treated with dorsomorphin co-treated with 4-(5-benzo(1,3)dioxol-5-yl-4-pyridin-2-yl-1H-imidazol-2-yl)benzamide] results in decreased expression of KIF18A mRNA (PMID 27188386)
- [NOG protein co-treated with trichostatin A co-treated with dorsomorphin co-treated with 4-(5-benzo(1,3)dioxol-5-yl-4-pyridin-2-yl-1H-imidazol-2-yl)benzamide] results in decreased expression of KIF21A mRNA (PMID 27188386)
- [NOG protein co-treated with trichostatin A co-treated with dorsomorphin co-treated with 4-(5-benzo(1,3)dioxol-5-yl-4-pyridin-2-yl-1H-imidazol-2-yl)benzamide] results in decreased expression of KIF26A mRNA (PMID 27188386)
- [NOG protein co-treated with trichostatin A co-treated with dorsomorphin co-treated with 4-(5-benzo(1,3)dioxol-5-yl-4-pyridin-2-yl-1H-imidazol-2-yl)benzamide] results in increased expression of KIFAP3 mRNA (PMID 27188386)
- [NOG protein co-treated with trichostatin A co-treated with dorsomorphin co-treated with 4-(5-benzo(1,3)dioxol-5-yl-4-pyridin-2-yl-1H-imidazol-2-yl)benzamide] results in increased expression of KIT mRNA (PMID 27188386)
- [NOG protein co-treated with trichostatin A co-treated with dorsomorphin co-treated with 4-(5-benzo(1,3)dioxol-5-yl-4-pyridin-2-yl-1H-imidazol-2-yl)benzamide] results in increased expression of KITLG mRNA (PMID 27188386)
- [NOG protein co-treated with trichostatin A co-treated with dorsomorphin co-treated with 4-(5-benzo(1,3)dioxol-5-yl-4-pyridin-2-yl-1H-imidazol-2-yl)benzamide] results in decreased expression of KIZ mRNA (PMID 27188386)
- [Decitabine co-treated with trichostatin A] results in increased expression of KLF5 mRNA (PMID 20678512)
- [NOG protein co-treated with trichostatin A co-treated with dorsomorphin co-treated with 4-(5-benzo(1,3)dioxol-5-yl-4-pyridin-2-yl-1H-imidazol-2-yl)benzamide] results in increased expression of KLF5 mRNA (PMID 27188386)
- [NOG protein co-treated with trichostatin A co-treated with dorsomorphin co-treated with 4-(5-benzo(1,3)dioxol-5-yl-4-pyridin-2-yl-1H-imidazol-2-yl)benzamide] results in increased expression of KLF6 mRNA (PMID 27188386)
- [NOG protein co-treated with trichostatin A co-treated with dorsomorphin co-treated with 4-(5-benzo(1,3)dioxol-5-yl-4-pyridin-2-yl-1H-imidazol-2-yl)benzamide] results in decreased expression of KLHDC8A mRNA (PMID 27188386)
- [NOG protein co-treated with trichostatin A co-treated with dorsomorphin co-treated with 4-(5-benzo(1,3)dioxol-5-yl-4-pyridin-2-yl-1H-imidazol-2-yl)benzamide] results in decreased expression of KLHL13 mRNA (PMID 27188386)
- [NOG protein co-treated with trichostatin A co-treated with dorsomorphin co-treated with 4-(5-benzo(1,3)dioxol-5-yl-4-pyridin-2-yl-1H-imidazol-2-yl)benzamide] results in decreased expression of KLHL14 mRNA (PMID 27188386)
- [NOG protein co-treated with trichostatin A co-treated with dorsomorphin co-treated with 4-(5-benzo(1,3)dioxol-5-yl-4-pyridin-2-yl-1H-imidazol-2-yl)benzamide] results in decreased expression of KLHL2 mRNA (PMID 27188386)
- [NOG protein co-treated with trichostatin A co-treated with dorsomorphin co-treated with 4-(5-benzo(1,3)dioxol-5-yl-4-pyridin-2-yl-1H-imidazol-2-yl)benzamide] results in increased expression of KLHL21 mRNA (PMID 27188386)
- [NOG protein co-treated with trichostatin A co-treated with dorsomorphin co-treated with 4-(5-benzo(1,3)dioxol-5-yl-4-pyridin-2-yl-1H-imidazol-2-yl)benzamide] results in decreased expression of KLHL23 mRNA (PMID 27188386)
- [NOG protein co-treated with trichostatin A co-treated with dorsomorphin co-treated with 4-(5-benzo(1,3)dioxol-5-yl-4-pyridin-2-yl-1H-imidazol-2-yl)benzamide] results in decreased expression of KLHL24 mRNA (PMID 27188386)
- [NOG protein co-treated with trichostatin A co-treated with dorsomorphin co-treated with 4-(5-benzo(1,3)dioxol-5-yl-4-pyridin-2-yl-1H-imidazol-2-yl)benzamide] results in decreased expression of KLHL7 mRNA (PMID 27188386)
- [trichostatin A co-treated with Decitabine] results in increased expression of KLK3 mRNA (PMID 18092350)
- trichostatin A inhibits the reaction [Curcumin results in decreased expression of KLK3 mRNA] (PMID 22258452)
- trichostatin A inhibits the reaction [Nickel affects the expression of KLRG1 mRNA] (PMID 14575637)
- [NOG protein co-treated with trichostatin A co-treated with dorsomorphin co-treated with 4-(5-benzo(1,3)dioxol-5-yl-4-pyridin-2-yl-1H-imidazol-2-yl)benzamide] results in decreased expression of KMT2A mRNA (PMID 27188386)
- [NOG protein co-treated with trichostatin A co-treated with dorsomorphin co-treated with 4-(5-benzo(1,3)dioxol-5-yl-4-pyridin-2-yl-1H-imidazol-2-yl)benzamide] results in decreased expression of KNL1 mRNA (PMID 27188386)
- [NOG protein co-treated with trichostatin A co-treated with dorsomorphin co-treated with 4-(5-benzo(1,3)dioxol-5-yl-4-pyridin-2-yl-1H-imidazol-2-yl)benzamide] results in decreased expression of KPNA5 mRNA (PMID 27188386)
- trichostatin A inhibits the reaction [Nickel affects the expression of KRT10 mRNA] (PMID 14575637)
- [NOG protein co-treated with trichostatin A co-treated with dorsomorphin co-treated with 4-(5-benzo(1,3)dioxol-5-yl-4-pyridin-2-yl-1H-imidazol-2-yl)benzamide] results in increased expression of KRT18 mRNA (PMID 27188386)
- [NOG protein co-treated with trichostatin A co-treated with dorsomorphin co-treated with 4-(5-benzo(1,3)dioxol-5-yl-4-pyridin-2-yl-1H-imidazol-2-yl)benzamide] results in increased expression of KRT8 mRNA (PMID 27188386)
- [trichostatin A co-treated with Decitabine] results in decreased expression of KRT8 protein (PMID 19294695)
- [NOG protein co-treated with trichostatin A co-treated with dorsomorphin co-treated with 4-(5-benzo(1,3)dioxol-5-yl-4-pyridin-2-yl-1H-imidazol-2-yl)benzamide] results in increased expression of L1CAM mRNA (PMID 27188386)
- [NOG protein co-treated with trichostatin A co-treated with dorsomorphin co-treated with 4-(5-benzo(1,3)dioxol-5-yl-4-pyridin-2-yl-1H-imidazol-2-yl)benzamide] results in increased expression of L1TD1 mRNA (PMID 27188386)
- [NOG protein co-treated with trichostatin A co-treated with dorsomorphin co-treated with 4-(5-benzo(1,3)dioxol-5-yl-4-pyridin-2-yl-1H-imidazol-2-yl)benzamide] results in decreased expression of L3MBTL1 mRNA (PMID 27188386)
- [NOG protein co-treated with trichostatin A co-treated with dorsomorphin co-treated with 4-(5-benzo(1,3)dioxol-5-yl-4-pyridin-2-yl-1H-imidazol-2-yl)benzamide] results in increased expression of LACC1 mRNA (PMID 27188386)
- [NOG protein co-treated with trichostatin A co-treated with dorsomorphin co-treated with 4-(5-benzo(1,3)dioxol-5-yl-4-pyridin-2-yl-1H-imidazol-2-yl)benzamide] results in increased expression of LACTB mRNA (PMID 27188386)
- [NOG protein co-treated with trichostatin A co-treated with dorsomorphin co-treated with 4-(5-benzo(1,3)dioxol-5-yl-4-pyridin-2-yl-1H-imidazol-2-yl)benzamide] results in increased expression of LAMA4 mRNA (PMID 27188386)
- [NOG protein co-treated with trichostatin A co-treated with dorsomorphin co-treated with 4-(5-benzo(1,3)dioxol-5-yl-4-pyridin-2-yl-1H-imidazol-2-yl)benzamide] results in increased expression of LAMC2 mRNA (PMID 27188386)
- [NOG protein co-treated with trichostatin A co-treated with dorsomorphin co-treated with 4-(5-benzo(1,3)dioxol-5-yl-4-pyridin-2-yl-1H-imidazol-2-yl)benzamide] results in increased expression of LAMP2 mRNA (PMID 27188386)
- [Decitabine co-treated with trichostatin A] results in increased expression of LAMP3 mRNA (PMID 20678512)
- Estradiol inhibits the reaction [[Decitabine co-treated with trichostatin A] results in increased expression of LAMP3 mRNA] (PMID 20678512)
- Estradiol inhibits the reaction [trichostatin A results in increased expression of LAMP3 mRNA] (PMID 20678512)
- [NOG protein co-treated with trichostatin A co-treated with dorsomorphin co-treated with 4-(5-benzo(1,3)dioxol-5-yl-4-pyridin-2-yl-1H-imidazol-2-yl)benzamide] results in decreased expression of LARS1 mRNA (PMID 27188386)
- [NOG protein co-treated with trichostatin A co-treated with dorsomorphin co-treated with 4-(5-benzo(1,3)dioxol-5-yl-4-pyridin-2-yl-1H-imidazol-2-yl)benzamide] results in decreased expression of LATS2 mRNA (PMID 27188386)
- [NOG protein co-treated with trichostatin A co-treated with dorsomorphin co-treated with 4-(5-benzo(1,3)dioxol-5-yl-4-pyridin-2-yl-1H-imidazol-2-yl)benzamide] results in increased expression of LAYN mRNA (PMID 27188386)
- [NOG protein co-treated with trichostatin A co-treated with dorsomorphin co-treated with 4-(5-benzo(1,3)dioxol-5-yl-4-pyridin-2-yl-1H-imidazol-2-yl)benzamide] results in decreased expression of LCA5 mRNA (PMID 27188386)
- [NOG protein co-treated with trichostatin A co-treated with dorsomorphin co-treated with 4-(5-benzo(1,3)dioxol-5-yl-4-pyridin-2-yl-1H-imidazol-2-yl)benzamide] results in decreased expression of LCTL mRNA (PMID 27188386)
- [NOG protein co-treated with trichostatin A co-treated with dorsomorphin co-treated with 4-(5-benzo(1,3)dioxol-5-yl-4-pyridin-2-yl-1H-imidazol-2-yl)benzamide] results in increased expression of LDB2 mRNA (PMID 27188386)
- [NOG protein co-treated with trichostatin A co-treated with dorsomorphin co-treated with 4-(5-benzo(1,3)dioxol-5-yl-4-pyridin-2-yl-1H-imidazol-2-yl)benzamide] results in increased expression of LDHA mRNA (PMID 27188386)
- [NOG protein co-treated with trichostatin A co-treated with dorsomorphin co-treated with 4-(5-benzo(1,3)dioxol-5-yl-4-pyridin-2-yl-1H-imidazol-2-yl)benzamide] results in decreased expression of LDLRAD3 mRNA (PMID 27188386)
- [NOG protein co-treated with trichostatin A co-treated with dorsomorphin co-treated with 4-(5-benzo(1,3)dioxol-5-yl-4-pyridin-2-yl-1H-imidazol-2-yl)benzamide] results in increased expression of LDLRAP1 mRNA (PMID 27188386)
- [3-deazaneplanocin co-treated with trichostatin A] affects the expression of LEF1 protein (PMID 18538736)
- [NOG protein co-treated with trichostatin A co-treated with dorsomorphin co-treated with 4-(5-benzo(1,3)dioxol-5-yl-4-pyridin-2-yl-1H-imidazol-2-yl)benzamide] results in increased expression of LEF1 mRNA (PMID 27188386)
- trichostatin A inhibits the reaction [butylbenzyl phthalate promotes the reaction [[TCF4 protein binds to LEF1 protein] which binds to VIM protein]] (PMID 22552774)
- trichostatin A inhibits the reaction [Dibutyl Phthalate promotes the reaction [[TCF4 protein binds to LEF1 protein] which binds to VIM protein]] (PMID 22552774)
- [NOG protein co-treated with trichostatin A co-treated with dorsomorphin co-treated with 4-(5-benzo(1,3)dioxol-5-yl-4-pyridin-2-yl-1H-imidazol-2-yl)benzamide] results in decreased expression of LEMD1 mRNA (PMID 27188386)
- trichostatin A promotes the reaction [Decitabine results in increased expression of LEP mRNA] (PMID 17502362)
- [Decitabine co-treated with trichostatin A] results in decreased expression of LETM1 mRNA (PMID 17891453)
- [NOG protein co-treated with trichostatin A co-treated with dorsomorphin co-treated with 4-(5-benzo(1,3)dioxol-5-yl-4-pyridin-2-yl-1H-imidazol-2-yl)benzamide] results in decreased expression of LFNG mRNA (PMID 27188386)
- [NOG protein co-treated with trichostatin A co-treated with dorsomorphin co-treated with 4-(5-benzo(1,3)dioxol-5-yl-4-pyridin-2-yl-1H-imidazol-2-yl)benzamide] results in increased expression of LGALS1 mRNA (PMID 27188386)
- [NOG protein co-treated with trichostatin A co-treated with dorsomorphin co-treated with 4-(5-benzo(1,3)dioxol-5-yl-4-pyridin-2-yl-1H-imidazol-2-yl)benzamide] results in increased expression of LGALS3 mRNA (PMID 27188386)
- [NOG protein co-treated with trichostatin A co-treated with dorsomorphin co-treated with 4-(5-benzo(1,3)dioxol-5-yl-4-pyridin-2-yl-1H-imidazol-2-yl)benzamide] results in decreased expression of LGR4 mRNA (PMID 27188386)
- [NOG protein co-treated with trichostatin A co-treated with dorsomorphin co-treated with 4-(5-benzo(1,3)dioxol-5-yl-4-pyridin-2-yl-1H-imidazol-2-yl)benzamide] results in increased expression of LHFPL6 mRNA (PMID 27188386)
- [NOG protein co-treated with trichostatin A co-treated with dorsomorphin co-treated with 4-(5-benzo(1,3)dioxol-5-yl-4-pyridin-2-yl-1H-imidazol-2-yl)benzamide] results in decreased expression of LHX2 mRNA (PMID 27188386)
